Organism: Homo sapiens
Specific function: Plays a role in endosomal trafficking of the epidermal growth factor receptor (EGFR).
Domains: Syntaxin (PF00804)

## Associated metabolites
Epidermal growth factor

## Pathways
SNARE interactions in vesicular transport (map04130)

## Gene Ontology
Biological process: intracellular protein transport; exocytosis; vesicle fusion; vesicle docking; synaptic vesicle fusion to presynaptic active zone membrane
Cellular component: presynaptic active zone membrane; endomembrane system; SNARE complex; plasma membrane; synaptic vesicle; integral to membrane
Molecular function: SNARE binding; SNAP receptor activity

## References
PMID 15489334, PMID 16420529

Protein: Syntaxin-19 (gene STX19, UniProt Q8N4C7, HMDBP13415)